Pathway figure: Genetic backbone of ankylosing spondylitis: how knowledge of genetic susceptibility informs our understanding and management of disease
Paper: The genetic backbone of ankylosing spondylitis: how knowledge of genetic susceptibility informs our understanding and management of disease. Marcus Kenyon, et al. Rheumatol Int. 2022;42(12):2085-2095. PMC9548471, F1
Possible Homo sapiens genes, matched automatically to the figure's text: TYK2, STAT3, JAK2, SOCS3, SOCS1
Possible Mus musculus genes, matched automatically to the figure's text: Tyk2, Stat3, mn, Jak2, Socs3, Socs1

Caption: The central role of JAK/STAT signalling pathway in IL-17 producing T-cells. IL-6 and IL-23 signals are transduced via JAK2 and TYK2 to STAT3 which triggers production of the effector molecules IL-17 and IL-21. Furthermore, activation of NF-κB by IL-23 results in production of IL-6, further amplifying IL-17 and IL-21 production. Negative feedback is provided by increased expression of SOCS1 and SOCS3 which acto to inhibit JAK2 and STAT3, respectively, limiting further autocrine and paracrine response [–]
